Regulator: SNAI2 (snail family transcriptional repressor 2)
Organism: Homo sapiens
Source: CollecTRI2
Regulator class: DNA-binding transcription factor
Content: signed links from curated resources and from text mining of abstracts (ExTRI2); counts in brackets are statements of an increase or a decrease

Activated targets (88):
- RGMA (repulsive guidance molecule BMP co-receptor a): ExTRI2; PMID 31899158
- IGFBP6 (insulin like growth factor binding protein 6): ExTRI2; PMID 29577195
- TIMP4 (TIMP metallopeptidase inhibitor 4): ExTRI2 (2 up, 0 down); PMID 27029493
- CD44 (CD44 molecule (IN blood group)): ExTRI2, TRRUST, SIGNOR (6 up, 0 down); PMID 20509143, 36358852, 34628696, 32143670
- TGFBR2 (transforming growth factor beta receptor 2): ExTRI2, NTNU Curated (2 up, 0 down); PMID 22028892, 30739244, 23734265
- HK2 (hexokinase 2): ExTRI2 (3 up, 0 down); PMID 27012210
- MKI67 (marker of proliferation Ki-67): ExTRI2; PMID 32084532
- OLR1 (oxidized low density lipoprotein receptor 1): ExTRI2; PMID 31562393
- CHGA (chromogranin A): ExTRI2; PMID 25686823
- REG3A (regenerating family member 3 alpha): ExTRI2; PMID 28774595
- POSTN (periostin): ExTRI2 (2 up, 0 down); PMID 26412079
- EGR1 (early growth response 1): ExTRI2; PMID 36932397
- ZEB1 (zinc finger E-box binding homeobox 1): ExTRI2 (4 up, 0 down); PMID 21593765
- LRP1 (LDL receptor related protein 1): ExTRI2; PMID 36682522
- RET (ret proto-oncogene): ExTRI2; PMID 26292259
- MARCKS (myristoylated alanine rich protein kinase C substrate): ExTRI2 (2 up, 0 down); PMID 31258754
- CXCL8 (C-X-C motif chemokine ligand 8): ExTRI2; PMID 24036252
- HCFC1 (host cell factor C1): ExTRI2 (5 up, 0 down); PMID 37022165
- SOX2 (SRY-box transcription factor 2): ExTRI2 (9 up, 1 down); PMID 25339068, 25982283, 34809669, 36499245, 31181620, 36674577
- MMP17 (matrix metallopeptidase 17): ExTRI2, TRRUST, GEREDB; PMID 20019845
- MMP9 (matrix metallopeptidase 9): ExTRI2, TRRUST, SIGNOR (16 up, 3 down); PMID 22074556, 19681038, 23191991, 21283078, 25317798, 25749384, 24554431, 26246400 and 6 more
- ABCC2 (ATP binding cassette subfamily C member 2): ExTRI2 (4 up, 0 down); PMID 35740931, 34876945
- CA9 (carbonic anhydrase 9): ExTRI2 (3 up, 0 down); PMID 26553365, 17973239
- ACTA2 (actin alpha 2, smooth muscle): ExTRI2 (2 up, 0 down); PMID 36775450, 35810235
- TNC (tenascin C): ExTRI2 (2 up, 0 down); PMID 26412079
- PROM1 (prominin 1): ExTRI2 (3 up, 1 down); PMID 29858962, 31181620, 36362141, 22253443
- FTH1P3 (ferritin heavy chain 1 pseudogene 3): ExTRI2 (3 up, 0 down); PMID 37884850
- HOTAIRM1 (HOXA transcript antisense RNA, myeloid-specific 1): ExTRI2; PMID 33323548
- ERCC1 (ERCC excision repair 1, endonuclease non-catalytic subunit): ExTRI2 (2 up, 0 down); PMID 32331534
- BCL2 (BCL2 apoptosis regulator): ExTRI2 (5 up, 3 down); PMID 23226515, 18628477, 21599940, 23244088, 20730573, 23339680
- L1CAM (L1 cell adhesion molecule): ExTRI2, HTRI, NTNU Curated (18 up, 1 down); PMID 21109948, 20799950, 19435915, 20077528, 22349829, 25860483, 24497324, 30685413 and 1 more
- ACTA1 (actin alpha 1, skeletal muscle): ExTRI2; PMID 26550134
- MMP14 (matrix metallopeptidase 14): ExTRI2 (3 up, 0 down); PMID 22232555, 35809175, 24554431, 26246400
- SPARC (secreted protein acidic and cysteine rich): ExTRI2; PMID 37158892
- CCL5 (C-C motif chemokine ligand 5): ExTRI2 (3 up, 0 down); PMID 37342906
- MMP2 (matrix metallopeptidase 2): ExTRI2 (6 up, 2 down); PMID 37143106, 22859015, 16299238, 24554431, 21053100, 32084532, 26305619, 27027347 and 1 more
- MMP1 (matrix metallopeptidase 1): ExTRI2 (3 up, 0 down); PMID 28334049
- MIR222 (microRNA 222): ExTRI2, NTNU Curated (2 up, 0 down); PMID 23939688
- EFNB1 (ephrin B1): ExTRI2 (3 up, 0 down); PMID 30058095
- FSCN1 (fascin actin-bundling protein 1): ExTRI2 (2 up, 0 down); PMID 28488774, 24462734
- PDCD10 (programmed cell death 10): ExTRI2; PMID 32483426
- P4HA3 (prolyl 4-hydroxylase subunit alpha 3): ExTRI2 (3 up, 0 down); PMID 30198421
- MIR221 (microRNA 221): ExTRI2, NTNU Curated (10 up, 0 down); PMID 23939688, 23031797, 27174021, 24923882
- SNAI3 (snail family transcriptional repressor 3): ExTRI2; PMID 23874916
- RUNX2 (RUNX family transcription factor 2): ExTRI2, NTNU Curated (2 up, 0 down); PMID 19756381, 21645238, 29358327
- CDH2 (cadherin 2): ExTRI2, TRRUST, NTNU Curated (13 up, 5 down); PMID 21796367, 22833386, 23160379, 22503751, 28987541, 32737855, 35145202, 20651304 and 9 more
- SNAI2 (snail family transcriptional repressor 2): NTNU Curated (2 up, 0 down); PMID 16510505
- STON1 (stonin 1): ExTRI2; PMID 31291576
- MTO1 (mitochondrial tRNA translation optimization 1): ExTRI2; PMID 34413875
- TERT (telomerase reverse transcriptase): ExTRI2; PMID 32276990
- BSG (basigin (Ok blood group)): ExTRI2 (2 up, 0 down); PMID 26349748, 21532623, 25044444
- NANOG (Nanog homeobox): ExTRI2 (4 up, 0 down); PMID 25339068, 25240402, 22253443
- JAG1 (jagged canonical Notch ligand 1): ExTRI2, TRRUST, SIGNOR, DoRothEA_A (6 up, 0 down); PMID 20509143, 35562782
- CDC42 (cell division cycle 42): ExTRI2; PMID 23059759
- STAT1 (signal transducer and activator of transcription 1): ExTRI2, NTNU Curated (2 up, 0 down); PMID 21645238
- CD34 (CD34 molecule): ExTRI2; PMID 32084532
- CLDN14 (claudin 14): ExTRI2; PMID 35121889
- VIM (vimentin): ExTRI2, NTNU Curated (31 up, 6 down); PMID 23160379, 25434997, 29389061, 29434190, 21321977, 23031797, 30541610, 31597912 and 30 more
- POU5F1 (POU class 5 homeobox 1): ExTRI2, TRRUST (2 up, 0 down); PMID 21567100, 31181620
- EGFR (epidermal growth factor receptor): ExTRI2; PMID 24916398
- ENO2 (enolase 2): ExTRI2; PMID 25686823
- PIK3R3 (phosphoinositide-3-kinase regulatory subunit 3): ExTRI2; PMID 24837077
- FLOT2 (flotillin 2): ExTRI2; PMID 32143670
- MMP10 (matrix metallopeptidase 10): ExTRI2 (2 up, 0 down); PMID 26861993
- FASN (fatty acid synthase): ExTRI2 (2 up, 0 down); PMID 32365055, 32364539
- FBN1 (fibrillin 1): ExTRI2; PMID 25749384
- DDR2 (discoidin domain receptor tyrosine kinase 2): ExTRI2; PMID 35904852
- AR (androgen receptor): ExTRI2 (3 up, 0 down); PMID 22745193, 36499245
- PLD2 (phospholipase D2): ExTRI2 (2 up, 0 down); PMID 26781944
- CHEK1 (checkpoint kinase 1): ExTRI2; PMID 31291576
- WNT5B (Wnt family member 5B): ExTRI2; PMID 26861993
- SOX6 (SRY-box transcription factor 6): ExTRI2, NTNU Curated (2 up, 0 down); PMID 21645238
- CXCL12 (C-X-C motif chemokine ligand 12): ExTRI2, TRRUST, SIGNOR, CytReg, NTNU Curated (11 up, 0 down); PMID 22074556, 21182836, 34118928, 26246400
- VCAM1 (vascular cell adhesion molecule 1): ExTRI2; PMID 35121889
- NRCAM (neuronal cell adhesion molecule): ExTRI2; PMID 25686823
- TP63 (tumor protein p63): ExTRI2; PMID 20150431
- AXL (AXL receptor tyrosine kinase): ExTRI2 (2 up, 0 down); PMID 24984960, 27385093, 26292259
- SP7 (Sp7 transcription factor): ExTRI2; PMID 33981975
- FN1 (fibronectin 1): ExTRI2 (2 up, 0 down); PMID 18286686, 21123622, 6551642
- MET (MET proto-oncogene, receptor tyrosine kinase): ExTRI2; PMID 31193822
- ABCG2 (ATP binding cassette subfamily G member 2 (JR blood group)): ExTRI2; PMID 29858962, 34876945
- TGFB3 (transforming growth factor beta 3): ExTRI2, NTNU Curated (3 up, 0 down); PMID 18799618
- KDR (kinase insert domain receptor): ExTRI2; PMID 33106502
- PTK7 (protein tyrosine kinase 7 (inactive)): ExTRI2; PMID 36202326
- TNF (tumor necrosis factor): ExTRI2; PMID 24036252
- CXCR4 (C-X-C motif chemokine receptor 4): ExTRI2, TRRUST, SIGNOR, DoRothEA_A (5 up, 0 down); PMID 22074556
- HIF1A (hypoxia inducible factor 1 subunit alpha): ExTRI2; PMID 37453035
- MAPK1 (mitogen-activated protein kinase 1): ExTRI2; PMID 24916398

Repressed targets (104):
- ABCB1 (ATP binding cassette subfamily B member 1): ExTRI2 (0 up, 2 down); PMID 27760172, 29858962
- ABCB6 (ATP binding cassette subfamily B member 6 (LAN blood group)): ExTRI2; PMID 29858962
- ACAN (aggrecan): ExTRI2, GEREDB (0 up, 2 down); PMID 12917416, 24712489
- AKT1 (AKT serine/threonine kinase 1): ExTRI2 (0 up, 2 down); PMID 27036045
- AMTN (amelotin): ExTRI2 (0 up, 5 down); PMID 30488439
- BAX (BCL2 associated X, apoptosis regulator): ExTRI2 (0 up, 3 down); PMID 18628477, 23226515, 32084532, 28401001
- BBC3 (BCL2 binding component 3): ExTRI2 (7 up, 48 down); PMID 25812964, 27786352, 21339993, 31938117, 16286002, 16286009, 27853625, 29355113 and 20 more
- BCL2L11 (BCL2 like 11): ExTRI2 (0 up, 4 down); PMID 25263453, 36162055, 34462275, 21037017
- BMI1 (BMI1 proto-oncogene, polycomb ring finger): ExTRI2 (1 up, 1 down); PMID 22253443, 23300933
- BRCA1 (BRCA1 DNA repair associated): ExTRI2, NTNU Curated (0 up, 2 down); PMID 23011797, 30963174
- BRCA2 (BRCA2 DNA repair associated): ExTRI2, NTNU Curated (0 up, 12 down); PMID 15734731, 18990703, 31987042, 17194444
- CACNA1B (calcium voltage-gated channel subunit alpha1 B): ExTRI2 (0 up, 4 down); PMID 23634282
- CASP3 (caspase 3): ExTRI2; PMID 28401001
- CASP9 (caspase 9): ExTRI2; PMID 21037017
- CCND1 (cyclin D1): ExTRI2, SIGNOR, NTNU Curated (6 up, 9 down); PMID 21044962, 20564361, 22801439, 27385093
- CD24 (CD24 molecule): ExTRI2; PMID 22992620
- CDH1 (cadherin 1): ExTRI2, TRRUST, GOA, SIGNOR, NTNU Curated, Pavlidis2021, DoRothEA_A (17 up, 301 down); PMID 15311212, 20053763, 22899291, 21081648, 21796367, 11912130, 20455091, 24297167 and 232 more
- CDH3 (cadherin 3): ExTRI2, NTNU Curated (1 up, 2 down); PMID 22911700, 28991231, 28087626
- CDH4 (cadherin 4): ExTRI2; PMID 26022108
- CDH5 (cadherin 5): ExTRI2, NTNU Curated (1 up, 11 down); PMID 18663143, 19046938, 26550134, 32683412, 29193726, 24106276
- CDH6 (cadherin 6): ExTRI2; PMID 27563818
- CDKN1A (cyclin dependent kinase inhibitor 1A): ExTRI2 (1 up, 5 down); PMID 34345306, 19502595, 27036045, 23322385
- CDKN2A (cyclin dependent kinase inhibitor 2A): ExTRI2 (0 up, 4 down); PMID 31189923
- CDX2 (caudal type homeobox 2): ExTRI2; PMID 17599044
- CLDN1 (claudin 1): ExTRI2, NTNU Curated (0 up, 5 down); PMID 16232121, 32754286, 37037393, 32692865, 30509125
- CLN3 (CLN3 lysosomal/endosomal transmembrane protein, battenin): ExTRI2; PMID 26148935
- COL2A1 (collagen type II alpha 1 chain): ExTRI2, GEREDB (0 up, 3 down); PMID 12917416, 24712489, 24923882
- CTNNB1 (catenin beta 1): ExTRI2, NTNU Curated (2 up, 3 down); PMID 23160379, 34160902, 15790452, 17984306
- CXADR (CXADR cell adhesion molecule): ExTRI2, TRRUST (0 up, 2 down); PMID 10487759, 21791114
- CYP24A1 (cytochrome P450 family 24 subfamily A member 1): ExTRI2, GEREDB, NTNU Curated (0 up, 4 down); PMID 19502595
- DCTN6 (dynactin subunit 6): ExTRI2 (1 up, 1 down); PMID 27036045
- DDX3X (DEAD-box helicase 3 X-linked): ExTRI2; PMID 23584477
- DPP4 (dipeptidyl peptidase 4): ExTRI2; PMID 30134935
- DSG1 (desmoglein 1): ExTRI2; PMID 37733372
- DSG2 (desmoglein 2): ExTRI2; PMID 15790452
- ELF3 (E74 like ETS transcription factor 3): ExTRI2; PMID 36457025
- EPCAM (epithelial cell adhesion molecule): ExTRI2 (1 up, 4 down); PMID 33691694, 28192403, 36674577
- EPHB3 (EPH receptor B3): ExTRI2; PMID 25277775
- ESR1 (estrogen receptor 1): ExTRI2, SIGNOR (1 up, 11 down); PMID 20509143, 25652255, 28481366, 37881785, 32043610, 23031797
- ESRP1 (epithelial splicing regulatory protein 1): ExTRI2 (0 up, 2 down); PMID 33089214
- FLNA (filamin A): ExTRI2; PMID 19502595
- FOXA1 (forkhead box A1): ExTRI2, NTNU Curated (0 up, 2 down); PMID 22203039
- FSD1 (fibronectin type III and SPRY domain containing 1): ExTRI2 (0 up, 2 down); PMID 34510400, 22370643
- FZD5 (frizzled class receptor 5): ExTRI2; PMID 33618713
- GLI1 (GLI family zinc finger 1): ExTRI2; PMID 19513567
- GRHL1 (grainyhead like transcription factor 1): ExTRI2; PMID 37733372
- HNF4A (hepatocyte nuclear factor 4 alpha): ExTRI2; PMID 24101726, 26561320
- HPGD (15-hydroxyprostaglandin dehydrogenase): ExTRI2, TRRUST, SIGNOR, NTNU Curated (0 up, 10 down); PMID 17575121, 20643784, 19820419
- ITGA3 (integrin subunit alpha 3): GOA; PMID 16707493
- ITGB1 (integrin subunit beta 1): ExTRI2, GOA; PMID 16707493, 31393789
- ITGB4 (integrin subunit beta 4): GOA; PMID 16707493
- JUP (junction plakoglobin): NTNU Curated (0 up, 6 down); PMID 22496452
- KIT (KIT proto-oncogene, receptor tyrosine kinase): ExTRI2 (1 up, 2 down); PMID 27451973, 36362141
- KLF4 (KLF transcription factor 4): ExTRI2, NTNU Curated (0 up, 3 down); PMID 22203039, 34293352
- KLF9 (KLF transcription factor 9): ExTRI2; PMID 37400979
- KRT14 (keratin 14): ExTRI2 (0 up, 2 down); PMID 35810235, 36775450
- KRT19 (keratin 19): GOA, GEREDB (0 up, 2 down); PMID 15737616
- KRT8 (keratin 8): ExTRI2, GOA, GEREDB (0 up, 2 down); PMID 15737616, 19643582
- LEF1 (lymphoid enhancer binding factor 1): ExTRI2; PMID 24712489
- LEPR (leptin receptor): ExTRI2 (0 up, 2 down); PMID 36512408
- LIG4 (DNA ligase 4): ExTRI2; PMID 24662826
- LPAR2 (lysophosphatidic acid receptor 2): TRRUST; PMID 17671192
- MARVELD3 (MARVEL domain containing 3): ExTRI2; PMID 34338154
- MDM2 (MDM2 proto-oncogene): ExTRI2 (3 up, 1 down); PMID 34345306, 26416355
- MIR1271 (microRNA 1271): ExTRI2; PMID 30823890
- MIR145 (microRNA 145): ExTRI2 (1 up, 3 down); PMID 25249558
- MIR203A (microRNA 203a): ExTRI2, NTNU Curated (0 up, 6 down); PMID 23447531, 28754589
- MIR34A (microRNA 34a): ExTRI2 (0 up, 2 down); PMID 26553365
- MIR613 (microRNA 613): ExTRI2; PMID 26318302
- MYC (MYC proto-oncogene, bHLH transcription factor): ExTRI2 (0 up, 3 down); PMID 19502595, 36674577, 36362141
- NOTCH1 (notch receptor 1): ExTRI2 (2 up, 2 down); PMID 37882064
- OCLN (occludin): ExTRI2, NTNU Curated (0 up, 9 down); PMID 16924233, 26204820, 15314165, 21177063, 15790452, 30266538
- PGR (progesterone receptor): ExTRI2 (0 up, 2 down); PMID 34144151
- PHLPP2 (PH domain and leucine rich repeat protein phosphatase 2): ExTRI2 (0 up, 2 down); PMID 35654777
- PLXND1 (plexin D1): ExTRI2; PMID 27749937
- PPP3CA (protein phosphatase 3 catalytic subunit alpha): ExTRI2; PMID 27368877
- PRSS8 (serine protease 8): ExTRI2, GEREDB, NTNU Curated (0 up, 6 down); PMID 16541421
- PSCA (prostate stem cell antigen): ExTRI2 (0 up, 2 down); PMID 26147638
- PTEN (phosphatase and tensin homolog): ExTRI2 (0 up, 4 down); PMID 25728608, 35510230
- RAD17 (RAD17 checkpoint clamp loader component): ExTRI2; PMID 24662826
- RBM47 (RNA binding motif protein 47): ExTRI2; PMID 28680090
- SDHB (succinate dehydrogenase complex iron sulfur subunit B): ExTRI2; PMID 31164982
- SLC2A5 (solute carrier family 2 member 5): ExTRI2 (0 up, 2 down); PMID 37062501
- SLC34A2 (solute carrier family 34 member 2): ExTRI2; PMID 37139431
- SLC6A2 (solute carrier family 6 member 2): ExTRI2, TFactS (0 up, 2 down); PMID 18591486, 17146058
- SLTM (SAFB like transcription modulator): ExTRI2; PMID 28371195
- SNAI1 (snail family transcriptional repressor 1): ExTRI2 (2 up, 3 down); PMID 29969465, 30943047, 23322385, 15790452, 34597678
- SOX5 (SRY-box transcription factor 5): ExTRI2, NTNU Curated (0 up, 2 down); PMID 21645238
- SOX9 (SRY-box transcription factor 9): ExTRI2, NTNU Curated, Pavlidis2021 (0 up, 8 down); PMID 19756381, 21645238, 24712489, 24923882
- SPP1 (secreted phosphoprotein 1): ExTRI2 (1 up, 3 down); PMID 32413329, 35681502
- STAR (steroidogenic acute regulatory protein): ExTRI2; PMID 38109991
- TCF15 (transcription factor 15): GEREDB; PMID 16516838
- TCF7 (transcription factor 7): ExTRI2; PMID 36224570
- TCIRG1 (T cell immune regulator 1, ATPase H+ transporting V0 subunit a3): ExTRI2; PMID 16707493
- TJP1 (tight junction protein 1): ExTRI2 (0 up, 3 down); PMID 37052137, 29843425, 15790452
- TOP1 (DNA topoisomerase I): ExTRI2; PMID 24662826
- TP53 (tumor protein p53): ExTRI2 (0 up, 3 down); PMID 25812964, 18628477, 34345306
- TRPS1 (transcriptional repressor GATA binding 1): ExTRI2, NTNU Curated (0 up, 4 down); PMID 23031797, 24712489, 24923882
- UBE2D3 (ubiquitin conjugating enzyme E2 D3): ExTRI2, TRRUST, SIGNOR, NTNU Curated (0 up, 11 down); PMID 21044962
- VCL (vinculin): ExTRI2; PMID 19502595
- VDR (vitamin D receptor): ExTRI2, TRRUST, SIGNOR, GEREDB, NTNU Curated, DoRothEA_A (0 up, 27 down); PMID 18485278, 20138990, 19502595, 23585425
- VEGFA (vascular endothelial growth factor A): ExTRI2 (1 up, 1 down); PMID 27368877, 32084532
- YAP1 (Yes1 associated transcriptional regulator): ExTRI2 (1 up, 3 down); PMID 37453035, 32943576, 28112996
- ZFP36 (ZFP36 zinc finger CCCH-type): ExTRI2 (0 up, 2 down); PMID 32784485

Targets with no sign in the literature, given a positive sign by the database's default rules (15):
- IGFBP2 (insulin like growth factor binding protein 2): ExTRI2; PMID 34628696
- CDA (cytidine deaminase): ExTRI2; PMID 29064388
- KAT2B (lysine acetyltransferase 2B): ExTRI2; PMID 37117180
- PIP (prolactin induced protein): ExTRI2; PMID 31468711
- ANXA2 (annexin A2): ExTRI2; PMID 31393789
- CLDN5 (claudin 5): ExTRI2; PMID 27873103
- COL1A2 (collagen type I alpha 2 chain): ExTRI2; PMID 29927450
- GPLD1 (glycosylphosphatidylinositol specific phospholipase D1): ExTRI2; PMID 26781944, 36933898
- SLC7A11 (solute carrier family 7 member 11): ExTRI2; PMID 35220872
- RDX (radixin): ExTRI2; PMID 35740931
- SLC13A3 (solute carrier family 13 member 3): ExTRI2; PMID 31492896
- FOXD3 (forkhead box D3): ExTRI2; PMID 23615280
- LMNB1 (lamin B1): ExTRI2; PMID 25797039
- EZR (ezrin): ExTRI2; PMID 35740931
- PPARG (peroxisome proliferator activated receptor gamma): NTNU Curated; PMID 17905753
